MNXR167474: reaction in the MetaNetX namespace

Reaction: a fatty acid (MNXM1371144) + a 2,3-diacyl-sn-glycerol (MNXM145587) = a triacyl-sn-glycerol (MNXM732993) + H2O (WATER)
Not balanced or not checked.
Compounds:
- a fatty acid (MNXM1371144; chebi:28868), CO2*, charge -1, SMILES [*]C(=O)[O-]
- a 2,3-diacyl-sn-glycerol (MNXM145587; chebi:75524), C5H6O5*2, charge 0, SMILES [*]C(=O)OC[C@@H](CO)OC([*])=O
- a triacyl-sn-glycerol (MNXM732993; chebi:64615), C6H5O6*3, charge 0, SMILES [*]C(=O)OCC(COC([*])=O)OC([*])=O
- H2O (WATER; mnx:WATER), H2O, charge 0, SMILES [H]O[H]

The same reaction in each source database:
- Rhea 38499: a triacyl-sn-glycerol + H2O = a 2,3-diacyl-sn-glycerol + a fatty acid + H(+)
